A compound

[Properties]
- Formula: CaSO4
- Exact mass: 135.9143
- Mol weight: 136.14

The compound described above: Calcium sulfate
KEGG compound C13194
Also called: Gypsum

[Comment]
- Same as: D09201

[Cross-references]
- CAS: 7778-18-9
- PubChem: 585938
- ChEBI: 31346
- NIKKAJI: J43.738G
